Reaction: 2 D-glucuronate (MNXM1105765) + Atorvastatin-acid (MNXM1368376) + 2 H(+) (MNXM1) = Atorvastatin-ether-glucuronide -G1 (MNXM744659) + 2 H2O (WATER)
Mass and charge balanced.

The same reaction in each source database:
- BiGG: 2 D-Glucuronate + Atorvastatin-acid = 2 H2O H2O + Atorvastatin-ether-glucuronide -G1
- VMH: 2 Water + atorvastatin-ether-glucuronide -G1 => 2 D-glucuronate + atorvastatin-acid

Names: Spontaneous conversion of atorvastatin ether glucuronide (G1) to atorvastatin-acid

Source identifiers: BiGG ATVACIDhr, VMH ATVACIDhr, VMH ATVETHGLUC_GLCAASE, VMH ATVETHGLUC_GLCAASEe, VMH ATVETHGLUC_GLCAASEepp
MetaNetX MNXR154825
